ModelSEED model template for Gram-positive bacteria, version 7. Each reaction is followed by the functional roles that bring it into a model.

ATP + 2,3-Dihydroxybenzoate => PPi + (2,3-Dihydroxybenzoyl)adenylate (rxn01093; conditional)
  requires: 2,3-dihydroxybenzoate-AMP ligase (EC 2.7.7.58) [enterobactin] siderophore
S-Adenosyl-L-methionine + trans-Aconitate <=> S-Adenosyl-homocysteine + (E)-3-(Methoxycarbonyl)pent-2-enedioate (rxn04016; conditional)
  requires: Trans-aconitate 2-methyltransferase (EC 2.1.1.144)
S-Ribosylhomocysteine => Homocysteine + 4-5-dihydroxy-2-3-pentanedione (rxn05958; conditional)
  requires: S-ribosylhomocysteine lyase (EC 4.4.1.21)
2 H+ + phosphatidylserine didodecanoyl => CO2 + phosphatidylethanolamine didodecanoyl (rxn09197; conditional)
  requires: Phosphatidylserine decarboxylase (EC 4.1.1.65)
2 H+ + phosphatidylserine ditetradecanoyl => CO2 + phosphatidylethanolamine ditetradecanoyl (rxn09198; conditional)
  requires: Phosphatidylserine decarboxylase (EC 4.1.1.65)
2 H+ + phosphatidylserine ditetradec-7-enoyl => CO2 + phosphatidylethanolamine ditetradec-7-enoyl (rxn09199; conditional)
  requires: Phosphatidylserine decarboxylase (EC 4.1.1.65)
2 H+ + phosphatidylserine dihexadecanoyl => CO2 + phosphatidylethanolamine dihexadecanoyl (rxn09200; conditional)
  requires: Phosphatidylserine decarboxylase (EC 4.1.1.65)
2 H+ + phosphatidylserine dihexadec-9-enoyl => CO2 + phosphatidylethanolamine dihexadec-9enoyl (rxn09201; conditional)
  requires: Phosphatidylserine decarboxylase (EC 4.1.1.65)
2 H+ + phosphatidylserine dioctadecanoyl => CO2 + phosphatidylethanolamine dioctadecanoyl (rxn09202; conditional)
  requires: Phosphatidylserine decarboxylase (EC 4.1.1.65)
2 H+ + phosphatidylserine dioctadec-11-enoyl => CO2 + phosphatidylethanolamine dioctadec-11-enoyl (rxn09203; conditional)
  requires: Phosphatidylserine decarboxylase (EC 4.1.1.65)
Formate [cytosol] + 3 H+ [cytosol] + Ubiquinone-8 [cytosol] => CO2 [cytosol] + 2 H+ [extracellular] + Ubiquinol-8 [cytosol] (rxn10114; conditional)
2 H+ + Diisoheptadecanoylphosphatidylserine => CO2 + Diisoheptadecanoylphosphatidylethanolamine (rxn10232; conditional)
  requires: Phosphatidylserine decarboxylase (EC 4.1.1.65)
2 H+ + Dianteisoheptadecanoylphosphatidylserine => CO2 + Dianteisoheptadecanoylphosphatidylethanolamine (rxn10233; conditional)
  requires: Phosphatidylserine decarboxylase (EC 4.1.1.65)
2 H+ + Diisotetradecanoylphosphatidylserine => CO2 + Diisotetradecanoylphosphatidylethanolamine (rxn10234; conditional)
  requires: Phosphatidylserine decarboxylase (EC 4.1.1.65)
2 H+ + Diisopentadecanoylphosphatidylserine => CO2 + Diisopentadecanoylphosphatidylethanolamine (rxn10235; conditional)
  requires: Phosphatidylserine decarboxylase (EC 4.1.1.65)
2 H+ + Dianteisopentadecanoylphosphatidylserine => CO2 + Dianteisopentadecanoylphosphatidylethanolamine (rxn10236; conditional)
  requires: Phosphatidylserine decarboxylase (EC 4.1.1.65)
2 H+ + Diisohexadecanoylphosphatidylserine => CO2 + Diisohexadecanoylphosphatidylethanolamine (rxn10237; conditional)
  requires: Phosphatidylserine decarboxylase (EC 4.1.1.65)
Zn2+ [cytosol] + H+ [extracellular] + K+ [extracellular] <=> Zn2+ [extracellular] + H+ [cytosol] + K+ [cytosol] (rxn05315; conditional)
H+ [extracellular] + K+ [extracellular] + Cd2+ [cytosol] <=> H+ [cytosol] + K+ [cytosol] + Cd2+ [extracellular] (rxn05517; conditional)
  requires: Cobalt-zinc-cadmium resistance protein CzcD
Arsenate [cytosol] => Arsenate [extracellular] (rxn05506; conditional)
  requires: Arsenical pump membrane protein OR Arsenic efflux pump protein
Arsenite [cytosol] <=> Arsenite [extracellular] (rxn05507; conditional)
  requires: Arsenical pump membrane protein OR Arsenic efflux pump protein
Mg [cytosol] <=> Mg [extracellular] (rxn05616; conditional)
  requires: Magnesium transporter OR Magnesium and cobalt transport protein CorA

The pathway above is Virulence.